CA9
Type: protein
Organism: Homo sapiens
Identifier: Q16790
Protein name: Carbonic anhydrase 9

Curated causal relations that act on it:
1. PRKACA (cAMP-dependent protein kinase catalytic subunit alpha) up-regulates CA9 by phosphorylation at Thr443 (RRQHRRGtKGGVSYR).
  Evidence (PMID 22037869; Homo sapiens): Here, we report that thr443 phosphorylation at the intracellular domain of ca ix by protein kinase a (pka) is critical for its activation in hypoxic cells, with the fullest activity of ca ix also requiring dephosphorylation of ser448.
2. ARNT (Aryl hydrocarbon receptor nuclear translocator) increases the expression of CA9 by transcriptional regulation (indirect).
  Evidence (PMID 22387692; Homo sapiens): The miR-24-dependent down-regulation of ARNT decreased the expression of its downstream genes such as CYP1A1 and carbonic anhydrase IX.